# Kashokuyohito
KEGG drug D09052

## Properties
- Component: Ginseng, (Atractylodes lancea rhizome | Atractylodes rhizome), Poria sclerotium, Pinellia tuber, Citrus unshiu peel, Jujube, Medicated leaven, Hordei fructus germinatus, Crataegi fructus, Amomum seed, Dry ginger, Glycyrrhiza

## Efficacy
- Analgesic, Anti-emetic, Anti-inflammatory, Digestant, Stomachic

## Classification
- Risk category of Japanese OTC drugs > Second-class OTC drugs > TCM formulas > Kashokuyohito
- Traditional Chinese Medicine in Japan > Formulas > Formulas for stomach > Antidiarrheal and antiemetic formulas
- Traditional Chinese Medicine in Japan > Formulas > Formulas for stomach > Formulas for abdominal distension treatment
- Traditional Chinese Medicine in Japan > Formulas > Formulas for dampness > Formulas for resolving dampness

## Cross-references
- PubChem: 96025733
